Metyrapone
Homo sapiens, Comparative Toxicogenomics Database, MeSH D008797

Metyrapone results in increased activity of protein:
- NR1I2, NR1I3 (PMID 16919048)
- ABCC3 (PMID 14570758)

Metyrapone results in increased expression of mRNA:
- ABCC3 (PMID 14570758)
- CYP3A4 (PMID 10219967)

Metyrapone results in decreased activity of protein:
- HSD11B1, HSD11B2 (PMID 10664531)

Metyrapone results in decreased expression of mRNA:
- HSD17B1, HSD3B2 (PMID 16935330)

Metyrapone results in increased expression of protein:
- POMC (PMID 16566900)

Interactions in context:
- [Metyrapone results in increased activity of NR1I2 protein] which results in increased expression of ABCC3 mRNA (PMID 14570758)
- Metyrapone promotes the reaction [Vitamin K 3 results in increased expression of ATF6 protein] (PMID 19819344)
- [Metyrapone co-treated with Vitamin K 3] affects the localization of CASP4 protein (PMID 19819344)
- Metyrapone inhibits the reaction [Colforsin results in increased expression of CYP11A1 mRNA] (PMID 16935330)
- Metyrapone inhibits the reaction [Colforsin results in increased expression of CYP17A1 mRNA] (PMID 16935330)
- Metyrapone inhibits the reaction [CYP2A13 protein results in increased metabolism of 4-(N-methyl-N-nitrosamino)-1-(3-pyridyl)-1-butanone] (PMID 18669584)
- [Metyrapone results in increased activity of NR1I2 protein] which results in increased expression of CYP3A4 mRNA (PMID 17041008)
- [Metyrapone co-treated with Metyrapone] results in increased expression of DDIT3 protein (PMID 19819344)
- Metyrapone promotes the reaction [Vitamin K 3 results in increased expression of DDIT3 protein] (PMID 19819344)
- DHRS7 protein results in increased reduction of Metyrapone (PMID 24246760)
- [Colforsin co-treated with Metyrapone] results in decreased expression of HSD17B1 mRNA (PMID 16935330)
- [Colforsin co-treated with Metyrapone] results in decreased expression of HSD3B2 mRNA (PMID 16935330)
- Metyrapone promotes the reaction [Vitamin K 3 results in increased expression of HSPA5 protein] (PMID 19819344)
- [Metyrapone co-treated with Vitamin K 3] results in increased expression of MAP1LC3B protein (PMID 19819344)

Effects on cell and tissue processes:
- Metyrapone promotes the reaction [[Mitoxantrone affects import into cell] which results in decreased uptake of Neutral Red], in Myocytes, Cardiac, Cell Line (PMID 36216988)
- Metyrapone inhibits the reaction [NADP results in increased oxidative demethylation], in Liver, Microsomes (PMID 8498088)
- Metyrapone inhibits the reaction [[NADP results in increased oxidative demethylation] which results in decreased methylation of tangeretin], in Liver, Microsomes (PMID 8498088)
- Metyrapone inhibits the reaction [[NADP results in increased oxidative demethylation] which results in increased chemical synthesis of Formaldehyde], in Liver, Microsomes (PMID 8498088)
- Metyrapone inhibits the reaction [Colforsin results in increased positive regulation of estrogen biosynthetic process], in Adrenal Cortex, Cell Line, Tumor (PMID 16935330)
- Metyrapone inhibits the reaction [[Colforsin results in increased positive regulation of estrogen biosynthetic process] which results in increased abundance of Estradiol], in Adrenal Cortex, Cell Line, Tumor (PMID 16935330)
- [Colforsin co-treated with Metyrapone] results in decreased progesterone biosynthetic process, in Adrenal Cortex, Cell Line, Tumor (PMID 16935330)
- [[Colforsin co-treated with Metyrapone] results in decreased progesterone biosynthetic process] which results in decreased abundance of Progesterone, in Adrenal Cortex, Cell Line, Tumor (PMID 16935330)
- Metyrapone inhibits the reaction [Colforsin results in increased testosterone biosynthetic process], in Adrenal Cortex, Cell Line, Tumor (PMID 16935330)
- Metyrapone inhibits the reaction [[Colforsin results in increased testosterone biosynthetic process] which results in increased abundance of Testosterone], in Adrenal Cortex, Cell Line, Tumor (PMID 16935330)
